A KEGG ortholog group

Functional classification
  KEGG Orthology (KO) > Brite Hierarchies > Protein families: genetic information processing > Transfer RNA biogenesis
  Enzymes > 3. Hydrolases > 3.1  Acting on ester bonds > 3.1.4  Phosphoric-diester hydrolases > 3.1.4.37  this ortholog
  Transfer RNA biogenesis > Eukaryotic type > tRNA spricing factors > Other tRNA splicing factors

Name of this ortholog: 2',3'-cyclic-nucleotide 3'-phosphodiesterase
KEGG ortholog K15435
Symbol: CPD1
EC: 3.1.4.37

Genes in model organisms
  Saccharomyces cerevisiae (budding yeast): CPD1

Cross-references
  GO: 0004113

References
  Culver GM et al. tRNA splicing in yeast and wheat germ. A cyclic phosphodiesterase implicated in the metabolism of ADP-ribose 1",2"-cyclic phosphate. J Biol Chem 269:24928-34 (1994) PMID:7929175
